N(1)-acetylspermidine + H2O = spermidine + acetate
Rhea reaction RHEA:51900

Participants:
- N(1)-acetylspermidine [N1-acetylspermidinium(2+)]: CHEBI:58324; formula C9H23N3O, charge 2; SMILES CC(=O)NCCC[NH2+]CCCC[NH3+]
- H2O [water]: CHEBI:15377; formula H2O, charge 0; SMILES O
- spermidine [spermidine(3+)]: CHEBI:57834; formula C7H22N3, charge 3; SMILES [NH3+]CCCC[NH2+]CCC[NH3+]
- acetate: CHEBI:30089; formula C2H3O2, charge -1; SMILES CC(=O)[O-]
Reaction SMILES (left to right): CC(=O)NCCC[NH2+]CCCC[NH3+].[H]O[H]>>[NH3+]CCCC[NH2+]CCC[NH3+].CC(=O)[O-]
Status: approved, chemically balanced.

Enzymes curated in Swiss-Prot (2 proteins, 2 organisms):
- Mycoplana ramosa (Mycoplana bullata): aphA, Acetylpolyamine amidohydrolase (Q48935; experimental; PMID:3207420, PMID:8824626)
- Pseudomonas aeruginosa (strain ATCC 15692 / DSM 22644 / CIP 104116 / JCM 14847 / LMG 12228 / 1C / PRS 101 / PAO1): aphA, Acetylpolyamine amidohydrolase 1 (Q9I3T5; experimental; PMID:26956223)

Literature: PMID:3207420, PMID:8824626, PMID:26956223
